Cdk1 (MGI:MGI:88351)
GO-CAM causal activity model. Organism: Mus musculus.

Annotated activities:
- Cdk1 has Hsp70 protein binding; input Hspa2 [physical interaction: PMID 9247342]
- Cdk1 has chromatin binding [direct assay: PMID 18625720]
- Cdk1 has cyclin binding [sequence orthology: PMID 7739547]
- Cdk1 has cyclin-dependent protein kinase activity; input Des [direct assay: PMID 27565725]
- Cdk1 has kinase activity [direct assay: PMID 12937170]
- Cdk1 acts causally upstream of or within cell population proliferation (acts on population of fibroblast) [direct assay: PMID 18625720]
- Cdk1 acts causally upstream of or within protein phosphorylation [direct assay: PMID 19139267]
- Cdk1 acts causally upstream of or within mitotic G2 DNA damage checkpoint signaling [direct assay: PMID 12937170]
- Cdk1 acts causally upstream of or within mitotic cell cycle phase transition [mutant phenotype: PMID 18625720]
- Cdk1 has protein binding; input Rgcc [physical interaction: PMID 11687586]
- Cdk1 has protein binding; input Gadd45a [physical interaction: PMID 12124778]
- Cdk1 has protein binding; input Cdkn1a [physical interaction: PMID 12124778]
- Cdk1 has protein kinase activity [sequence orthology: PMID 22854038]
Other statements:
- Cdk1 (located in nucleus) [sequence orthology: PMID 16109376]